Curated chemical-gene interactions, Comparative Toxicogenomics Database
Organism: Mus musculus

The compound results in increased expression of mRNA:
- Il10, Il13, Il4 (PMID 14599759)

Compound: Maleic Anhydrides (MeSH D008299)
